Folic Acid (part 1 of 43)
Mus musculus, Comparative Toxicogenomics Database, MeSH D005492

Folic Acid results in decreased expression of mRNA:
- A4galt, Aard, Aasdhppt, Abca1, Abca13, Abca5, Abcb1a, Abcc1, Abcc5, Abcc9, Abcg4, Abhd10, Abhd12b, Abhd13, Abhd5, Abhd6, Abi1, Abra, Abraxas2, Acadl, Acadm, Acbd3, Acbd4, Ache, Aco1, Acot2, Acot5, Acot6, Acot9, Acox3, Acp1, Acr, Actl6a, Actn1, Actn2, Actr3, Acvr1, Acyp1, Adam33, Adamts1, Adamts18, Adamts3, Adamts9, Adcy10, Adcy5, Adcy7, Adcyap1, Adgra1, Adh5, Adi1, Adipor1, Adra2b, Adss1, Adss2, Aebp2, Afap1l2, Aff1, Aff4, Afg2a, Agbl4, Agmo, Ago2, Gpat3, Agt, Agtr1a, Agxt, Ahcyl1, Aimp1, Airn, Ak2, Ak4, Akap10, Akap13, Akap17b, Akap5, Akap6, Akap7, Akirin1, AL117821, Alcam, Aldh18a1, Aldh1a7, Aldh1l2, Aldh2, Aldh3a1, Aldh3a2, Aldh8a1, Alg10, Alkbh5, Alkbh8, Alox5ap, Amph, Anapc4, Anapc5, Anapc7, Ang2, Ank3, Ankib1, Ankrd12, Ankrd26, Ankrd28, Ankrd40, Ankrd46, Ankrd49, Ankrd50, Anln, Ano10, Anp32a, Anp32e, Aoc2, Ap1b1, Ap1g1, Ap1s1, Ap2a2, Ap3m1, Ap3m2, Ap4m1, Ap5m1, Api5, Apln, Aplnr, Apoa5, Apoc2, Apold1, Appbp2, Appl1, Appl2, Aqp11, Aqp2, Aqr, Araf, Arf1, Arf4, Arf6, Arfgap1, Arfgef1, Arfgef2, Arfgef3, Arfip1, Arhgap28, Arhgap29, Arhgap35, Arhgef11, Arhgef26, Arhgef33, Arl13b, Arl3, Arl4d, Arl8a, Arl9 (PMID 25629700)
- Armc8, Armc9, Armcx3, Arpc3, Arpp19, Arrdc3, Arrdc4, As3mt, Asah1, Asap1, Ascc1, Asf1a, Asf1b, Asgr1, Ash1l, Asl, Asph, Aspm, Atad2b, Atcay, Atf2, Atg3, Atg9a, Atl1, Atoh1, Atoh7, Atp11b, Atp13a3, Atp13a4, Atp13a5, Atp1a3, Atp1b1, Atp1b3, Atp2b2, Atp5mg, Atp6v0a2, Atp6v0c, Atp6v1b2, Atp6v1d, Atp8b2, Atpaf2, Atr, Atrnl1, Atrx, Atxn7, Atxn7l1, Atxn7l3b, Aurkb, Avl9, Axin1, Axin2, Axl, Azi2, B3galt2, B3galt6, B3gnt9, Qtgal, B4galt4, Bace2, Bach1, Bag2, Bahcc1, Bahd1, Baiap2, Bard1, Barhl1, Barx1, Barx2, Baz2a, Bbs1, Bbs7, Bbx, Bcat1, Bcat2, Bccip, Bcl10, Bcl11b, Bcl2, Bcl2l12, Bcl2l2, Bcl9, Bcl9l, Bcor, Bcorl1, Bet1, Bex2, Bex6, Bfar, Bhlha9, Bicc1, Bid, Birc2, Bmi1, Bmp2, Bmp2k, Bmp6, Bmp8a, Bmpr2, Bnip1, Bnip3l, Boc, Bpnt1, Braf, Brd8, Brdt, Brwd1, Bsdc1, Btbd8, Btf3l4, Btg2, Btnl2, Bud31, Bzw1, C1galt1c1, C1qa, C1rl, C2cd3, C2cd4b, C78228, C81189, C87882, C88045, Cabin1, Cacna1a, Cacna1d, Cacna1i, Cacna2d1, Cacna2d2, Cacng5, Cacng6, Cadm2, Cadps2, Calcoco1, Calm2, Camk2b, Camk2n1, Camk4, Camsap2, Camta1, Cand2, Cap2, Capn7, Capza2, Ca14, Ca15, Ca8, Cars2, Casd1, Cask, Casp14 (PMID 25629700)
- Casp8ap2, Cass4, Casz1, Cblb, Cblc, Cbll1, Cbln1, Cbln4, Cbr2, Cbx2, Cbx6, Cbx7, Ccdc102a, Ccdc112, Ccdc120, Ccdc127, Ccdc138, Ccdc154, Ccdc157, Ccdc51, Ccdc6, Ccdc71, Ccdc73, Ccdc77, Ccdc85a, Ccdc90b, Ccl25, Ccl26, Ccn2, Ccnd1, Ccnd3, Ccne2, Ccng1, Ccni, Ccnj, Ccnjl, Ccnl1, Ccny, Ccnyl1, Ccpg1, Cct2, Ccz1, Cd109, Cd164l2, Cd24a, Cd27, Cd300ld, Cd3e, Cd44, Cd48, Cd80, Cda, Cdc25b, Cdc42, Cdc42ep3, Cdc42se1, Cdh10, Cdh11, Cdh15, Cdh18, Cdh5, Cdk1, Cdk12, Cdk17, Cdk2ap1, Cdk2ap2, Cdk8, Cdk9, Cdkn2c, Cds2, Cdyl2, Cebpz, Hdhd5, Cel, Celf1, Celf5, Cemip2, Cenpc1, Cenpk, Cenpq, Cenpt, Cep120, Cep126, Cep135, Cep164, Cep170, Cep192, Cep350, Cep41, Cep57, Cep63, Cep68, Cert1, Cetn1, Cfap251, Cfap46, Cfhr2, Cfl1, Cggbp1, Chaf1a, Champ1, Chchd3, Chchd5, Chchd7, Chd2, Chd6, Chic2, Chka, Chmp4c, Chn2, Chordc1, Chrac1, Chrdl1, Chrna2, Chrnb2, Chst11, Chst12, Churc1, Cidec, Cirsr, Cisd2, Cish, Cklf, Clasp1, Clca1, Clcn2, Clcn7, Clec10a, Clec11a, Clec4a2, Clec5a, Clgn, Clic4, Clint1, Clip4, Clmn, Cln3, Cln5, Clps, Clpx, Clvs2, Clxn, Clybl, Cma2, Cmpk2, Cmtm5, Cndp1, Cndp2, Cnep1r1, Cnga2 (PMID 25629700)
- Cngb1, Cnksr2, Cnksr3, Cnn2, Cnn3, Bloc1s4, Cnp, Cnpy4, Cnr2, Cnst, Cntln, Cntn3, Cntn6, Cntnap2, Coa4, Coch, Cog3, Cog6, Col25a1, Col4a5, Col4a6, Commd2, Commd9, Copg1, Cops8, Coq10b, Coq3, Coq9, Coro2a, Cox15, Cox17, Cox4i2, Cox5b, Cox7c, Cpd, Cpeb1, Cpne4, Cpne8, Cpsf1, Cpsf6, Cramp1, Creb1, Creb3l2, Creb3l4, Crebzf, Creld1, Crem, Crim1, Cript, Crk, Crmp1, Crtac1, Crtc3, Cry1, Cryl1, Cryzl1, Csde1, Cse1l, Csf2rb2, Csf3r, Csgalnact2, Csn3, Csnk1a1, Csnk1g1, Cspg5, Cspp1, Csprs, Csrnp1, Csrnp3, Cstf1, Cstf2, Ctdspl, Cthrc1, Ctns, Ctrb1, Cts6, Cts7, Ctsb, Ctsc, Ctsk, Ctu1, Cul2, Cul3, Cul4a, Cul4b, Cux1, Cux2, Cwc22, Cwc27, Cxcl11, Cxcr4, Ackr3, Cyb5r4, Cyba, Cyp17a1, Cyp1b1, Cyp21a1, Cyp26b1, Cyp2c67, Cyp3a13, Cyp4a10, Cyp4b1, Cyp4v3, Cyp51, Cys1, Cyth3, Cytl1, D10Ertd755e, D14Ertd670e, D1Ertd448e, D2hgdh, D4Ertd681e, Ferry3, D7Ertd128e, D9Ertd720e, Dab1, Dach1, Dach2, Dact1, Dap, Dbt, Dcaf17, Dcaf4, Dcaf6, Dcbld1, Dcdc2b, Dck, Dclk1, Dclre1c, Dcp1a, Dcxr, Ddah1, Ddhd2, Ddi2, Ddit3, Ddx10, Ddx19a, Ddx28, Ddx41, Ddx55, Ddx6, Defa1, Defb28, Dennd1a, Dennd1c, Dennd2d, Dennd4a, Dennd4c, Denr, Depdc5 (PMID 25629700)
- Dera, Derl2, Desi1, Dffa, Dgat1, Dgkb, Dgkg, Dgkh, Dgki, Dguok, Dhcr7, Dhdds, Dhrs1, Dhrsx, Dhx35, Dhx36, Dhx37, Dhx40, Diaph1, Diaph2, Dido1, Utp25, Dip2b, Disp1, Dkc1, Dld, Dleu7, Dlg2, Dll1, Dlx2, Dlx3, Dlx6os2, Dmd, Dmkn, Dmrt1, Dnah5, Dnajb2, Dnajb9, Dnajc11, Dnajc13, Dnajc14, Dnajc21, Dnajc24, Dnajc3, Dnal1, Dnase2a, Dner, Dnmt3b, Dock10, Dock4, Dock5, Donson, Dph1, Dpp10, Dpp8, Dpy19l1, Dr1, Dram2, Drap1, Drg1, Drg2, Dst, Dtl, Dtna, Dtwd2, Dusp1, Dusp11, Dusp18, Dusp22, Dusp28, Dusp4, Dusp8, Dut, Dvl2, Dvl3, Dynll2, Dynlt3, Dyrk1a, Dyrk2, Dyrk3, Dzip1, E2f4, E2f8, Eapp, Ear12, Ear2, Ear6, Ebag9, Ebf1, Ebf2, Ect2, Edem1, Edil3, Edn1, Ednrb, Eef1a1, Efcab3, Efemp1, Efhc2, Efhd2, Efna3, Egfr, Egln3, Ehbp1, Ehd2, Ei24, Eid2b, Eif2a, Eif2s1, Eif3a, Eif3b, Eif3e, Eif4a3, Eif5a, Elane, Elavl1, Elavl2, Elavl3, Elavl4, Elf2, Elk4, Elob, Elovl4, Elovl7, Elp4, Adgrl4, Emc8, Emilin2, Eml4, Eml6, Emp2, Emp3, Emx2os, Enc1, Eng, Enox2, Enpp5, Ep300, Epb41l4a, Epc1, Epha3, Epha4, Epha5, Epha7, Epm2aip1, Eprs1, Eps8, Erc1, Erc2, Ercc3 (PMID 25629700)
- Ergic1, Ergic2, Eri1, Ermp1, Ero1b, Erp29, Esrp1, Esrrg, Etaa1, Etf1, Etl4, Etnk1, Eva1a, Evi2b, Evx2, Ewsr1, Exoc6b, Exosc3, Ezh1, F9, Fadd, Faf1, Fah, Fahd1, Fam111a, Siral2, Fam120a, Fam120b, Fam124a, Fam124b, Fam135a, Fam169a, Fam174b, Abraxas1, Shld2, Fam3a, Fam43a, Cyria, Ripor2, Dipk1a, Fam8a1, Ciao2a, Fancf, Fancl, Far1, Farp1, Farsa, Fastkd1, Fat2, Fat4, Fbln2, Fbn2, Fbrsl1, Fbxl18, Fbxl20, Fbxl3, Fbxl4, Fbxl5, Fbxl6, Fbxo17, Fbxo25, Fbxo3, Fbxo39, Fbxo46, Fbxo8, Fbxw2, Fbxw25, Fcer1g, Fcf1, Fchsd2, Fcnb, Fes, Fezf1, Fgd2, Fgd4, Fgf10, Fgf12, Fgf6, Fgfr1op2, Fgl2, Fhl3, Fkbp1a, Fkbp7, Fkbp9, Fli1, Flii, Flrt1, Flrt2, Flrt3, Flt1, Flvcr2, Flywch1, Fmnl2, Fmo1, Fmo3, Fmr1, Fnbp4, Fndc3b, Fnip2, Fnta, Fntb, Folh1, Fos, Fosb, Foxa1, Foxa2, Foxc2, Foxf2, Foxk1, Foxp1, Foxq1, Foxred2, Fpgt, Fras1, Frat2, Frem2, Frg1, Frmd3, Frrs1, Frs3, Fry, Fshb, Fsip1, Fstl4, Ftsj3, Fus, Fut8, Fyttd1, Fzd2, Fzd5, Gabra4, Gabra5, Gabrb1, Gabrr1, Gal3st1, Galnt1, Galnt11, Galnt13, Galnt3, Galnt6, Galt, Gap43, Gapdh, Gart, Gas1, Gas2, Gas5, Gata2, Gatad1, Gatad2a (PMID 25629700)
- Gatm, Gcc1, Gcc2, Gcm1, Gdap10, Gdf10, Gdf15, Gemin7, Gfap, Gfra4, Gga2, Ggn, Ggps1, Ghdc, Ghr, Gin1, Gins3, Gja1, Gjc1, Gjc2, Gkn1, Gldc, Gli3, Glra2, Glrx, Gls, Gm2a, Gmeb1, Gmfg, Gmip, Gmnn, Gmpr2, Gmps, Gna11, Gnai2, Gnb4, Gng10, Gng4, Gng7, Gnl3l, Golga3, Golga7, Golph3, Golt1b, Gon4l, Gorab, Gosr1, Gpatch8, Gpc2, Gpcpd1, Gper1, Gpm6a, Gpn3, Gpr12, Gpr135, Gpr137b, Gpr137b-ps, Gpr157, Gpr158, Gpr37, Gpr6, Gpr82, Gpr88, Gprin3, Gpt2, Gpx2, Gramd2a, Gramd4, Grb10, Gria2, Gria3, Gria4, Grid1, Grik1, Grin2b, Grin3a, Grip1, Grm4, Grm5, Grm8, Grp, Grpr, Gsc, Gsk3b, Gspt2, Gstm6, Gsx1, Gtf2a2, Gtf2e1, Gtf2h2, Gtf2h3, Gtf2ird1, Gtpbp1, Gtpbp2, Gtpbp8, Gucy2d, Gucy2e, Guf1, Gvin1, Gzf1, Gzmk, Gzmn, H13, H1f2, H1f4, H1f5, H1f8, H2ac4, H2bc21, H2-K2, H2-Ob, H2-Q1, H2-Q5, H3f3a, H3f3b, H4c14, H4c16, H4c4, Haao, Habp4, Hacl1, Hadh, Hamp2, Hap1, Harbi1, Hat1, Havcr1, Hax1, Hba-a1, Hbb-bh1, Hbs1l, Hck, Hcls1, Hcn1, Hcn2, Hdac1, Hdac11, Hdac9, Hdgfl3, Hdx, Heatr5a, Heatr5b, Heatr6, Hectd1, Hectd2, Hecw2, Helb, Hepacam, Hes1, Hhat (PMID 25629700)
- Hhip, Slc71a2, Hic1, Hif1a, Hif3a, Hikeshi, Hilpda, Hip1, Hip1r, Hira, Hivep2, Hlcs, Hlf, Hltf, Hmgb1, Hmgb1-rs17, Hmgcll1, Hmgcr, Hmgn5, Hmx3, Hnmt, Hnrnpa0, Hnrnpa2b1, Hnrnpa3, Hnrnpdl, Hnrnpf, Hnrnph2, Hnrnpu, Hnrnpul1, Homer1, Hoxa3, Hoxa4, Hoxa5, Hoxa7, Hoxb2, Hoxb3, Hoxb6, Hoxb7, Hoxd4, Hpd, Hrh1, Hrh4, Hrnr, Hs1bp3, Hs3st1, Hs3st2, Hs3st4, Hsbp1, Hsd17b7, Hsfy2, Hsp90b1, Hspa12a, Hspa1a, Hspa5, Hspd1, Hspg2, Htatsf1, Hus1, Hyls1, Icmt, Idi2, Ier5, Iffo2, Ifi30, Ifna5, Ifnl3, Ift172, Ift22, Ift70a1, Ift70b, Ift80, Ift81, Igbp1, Igf2, Igf2bp2, Igfbp3, Igfbp7, Ighmbp2, Igh-V7183, Igkv4-72, Igsf10, Igsf11, Igsf9b, Iigp1, Ikbkb, Ikzf5, Il1rapl1, Il1rapl2, Il23a, Il5ra, Il6st, Il9r, Ildr1, Ildr2, Hacl2, Immp1l, Impact, Bpnt2, Ing4, Ing5, Inpp4a, Inpp5d, Inpp5e, Inpp5f, Insig1, Ints7, Iqcj, Iqck, Iqgap1, Iqsec3, Irak1, Irf2, Irf2bp2, Irgq, Irs1, Irs4, Irx5, Irx6, Isca1, Isg20l2, Itch, Itgb1, Itgb1bp1, Itgb3, Iws1, Jpt2, Kalrn, Kantr, Katnal1, Kazn, Kbtbd11, Kcna5, Kcnab1, Kcnc1, Kcnc2, Kcne4, Kcnk13, Kcnk3, Kcnma1, Kcnq1, Kcnq1ot1, Kctd14, Kctd18, Kctd4, Kctd5, Kctd6, Kctd8, Kdelr1, Kdelr2, Kdm2a (PMID 25629700)
- Kdm3b, Kdm4c, Kdm6b, Kdr, Kif26a, Kif2a, Kif3a, Kif5b, Kifc1, Kin, Kirrel1, Kirrel3, Kiss1r, Kitl, Klf11, Klf12, Klf5, Klf6, Klf9, Klhdc7b, Klhl1, Klhl20, Klhl21, Klhl29, Klhl4, Klhl42, Klhl7, Klk1b1, Klk8, Kmt5a, Knstrn, Kras, Krt1, Krt16, Krt31, Krt86, Krtap2-4, Krtap4-1, Krtap5-1, Krtap5-2, Krtap5-3, Ksr2, Kti12, Lag3, Lalba, Lama3, Lamc3, Lamp2, Lancl1, Lancl3, Laptm4b, Large2, Larp4, Larp7, Cers2, Lats2, Lbr, Lca5, Lca5l, Lce1a2, Lclat1, Lcn6, Lcor, Lcorl, Lcp1, Tox4, Ldb3, Ldha, Lefty2, Lelp1, Lemd3, Lepr, Leprotl1, Letm2, Lfng, Lgals3bp, Lgi1, Lgi3, Lgr4, Lgr5, Lhfpl3, Lhx1, Lims1, Lin28a, Lin9, Lingo1, Lingo4, Lipa, Lipo1, Lman2, Lmbr1, Lmcd1, Lmf1, Lmo1, Lmo3, Lmod2, Lmod3, Lmtk2, Lmx1b, Loxhd1, Lpcat1, Lpcat3, Adgrl3, Lpin2, Lpo, Lrfn5, Lrp12, Lrp2, Lrp3, Lrp8, Lrrc2, Lrrc27, Lrrc31, Lrrc38, Lrrc41, Lrrc42, Lrrc55, Lrrc58, Lrriq4, Lrrn1, Lsm1, Lsm14b, Lsm5, Luc7l, Luc7l2, Luc7l3, Ly6a, Ly6g6c, Lyar, Lypla1, Lysmd3, Lysmd4, Lyve1, Lyz1, Lzic, Maco1, Maff, Mafg, Mafk, Magea7-ps, Maged1, Magohb, Magt1, Malt1, Mamdc2, Manea, Maob, Map2, Map2k1, Map2k4, Map2k7 (PMID 25629700)
- Map3k13, Map3k5, Map3k9, Mapk1ip1l, Mapk4, Mapk8, Mapkap1, Mapkapk2, Mapkapk3, Mapre1, Mapre2, Mapt, Marchf4, Marcksl1, Mark2, Mark3, Mars1, Mast4, Mbd3l2, Mbd4, Mbip, Mblac2, Mbnl2, Mbnl3, Mc3r, Mc4r, Mcf2, Mcl1, Mcm10, Mcm2, Mcm5, Mcph1, Mctp1, Mdfic, Mdga2, Mdh1, Mdm4, Med17, Med18, Med20, Med6, Med7, Mef2a, Mef2b, Meg3, Megf11, Megf9, Melk, Mertk, Tlnrd1, Metap2, Metrn, Mettl17, Mettl2, Mettl21a, Mettl5, Mfap1a, Mfap1b, Slc60a1, Mfsd6, Mgat2, Mgat4c, Mgst1, Mgst3, Micu2, Mier3, Mindy1, Micos10, Minpp1, Mios, Mipep, Mir17hg, Mkln1, Mknk1, Mkrn3, Mlf2, Mllt3, Mlx, Mlxip, Mmd2, Mmrn1, Mms19, Mnat1, Moap1, Mob1a, Mob1b, Mog, Morc3, Morf4l1, Morn2, Mospd1, Mpeg1, Mphosph6, Mpp1, Mpp2, Mrc2, Mrgpra4, Mrgprb4, Mrm3, Mrpl42, Mrpl44, Mrpl47, Mrpl50, Mrpl9, Mrps17, Mrps2, Mrps27, Mrps9, Mrrf, Mrs2, Ms4a4c, Msl2, Msx2, Mta3, Mtap, Mtch2, Mthfd2, Mtif2, Mtmr10, Mtmr11, Mtmr2, Mtmr9, Mto1, Muc5b, Pwwp3b, Mxd1, Myc, Myd88, Myl10, Mylip, Myo18b, Myo1b, Myo1h, Myo9a, Mypop, Myrip, Myt1, N4bp2l1, N4bp2l2, Hemk2, Naa40, Naa50, Naaa, Nab1, Nab2, Nae1, Naglu, Nagpa, Nalcn, Nampt (PMID 25629700)
- Nanos1, Nap1l3, Nap1l4, Napepld, Nav2, Nbeal1, Nbn, Ncald, Ncam2, Ncaph2, Nck1, Nckap5, Ncoa1, Ncor1, mt-Nd3, mt-Nd5, Ndc1, Ndfip2, Nsmce3, Ndor1, Ndp, Ndufaf3, Ndufb2, Ndufv2, Ndufv3, Necab1, Necap2, Nedd4, Nedd9, Nefl, Neil3, Nek4, Nek6, Nek7, Nek8, Nell2, Neurod1, Nexmif, Nexn, Nfatc2ip, Nfia, Nfic, Nfix, Nfrkb, Nfyb, Nfyc, Ngb, Nhlh2, Nhsl2, Nid2, Nin, Nipsnap2, Nkain3, Nkiras1, Nkrf, Nktr, Nkx6-1, Nlrp1b, Nlrx1, Nme6, Nmnat1, Nmt1, Nnat, Nol4, Nol7, Nop16, Nos1, Nos1ap, Notch2, Nova1, Nox4, Noxo1, Npas3, Npepl1, Nphp3, Nr2c2, Nr2c2ap, Nr4a2, Nrarp, Nras, Nrbf2, Nrip1, Nrip2, Nrm, Nrp1, Nrxn1, Nrxn3, Nsa2, Nsd1, Nsf, Nsfl1c, Nsmce2, Nsun3, Nsun4, Nsun5, Nt5c1b, Ntaq1, Ntn1, Ntn3, Ntrk2, Ntrk3, Ntsr2, Nuak2, Nucb2, Nucks1, Nudcd1, Nudt16, Nudt8, Nufip2, Nup160, Nup93, Nus1, Nusap1, Nutf2, Nxn, Nxpe4, Oas1b, Oas3, Obox3, Obp1a, Ociad2, Odc1, Ogt, Olfm3, Olfml3, Olig1, Onecut3, Oog2, Opa3, Opcml, Ophn1, Opn3, Or10ak11, Or10al6, Or11h4, Or11j4, Or13d1, Or13l2, Or1a1, Or1j11, Or1j21, Or2ak6, Or4c10, Or4c109, Or4c111, Or4c11c, Or4f60, Or4k39, Or4k41, Or4m1 (PMID 25629700)
- Or4x11, Or52b3, Or52n2b, Or5b112, Or5b95, Or5bw2, Or5d47, Or5h25, Or5p58, Or6c206, Or6p1, Or7g29, Or8b37, Or8b50, Or8h7, Or8k16, Or9g3, Or9q1, Orai1, Orc3, Orc4, Ormdl2, Osbp, Oscp1, Osgep, Osmr, Osr2, Ostc, Ostm1, Otop3, Otud6a, Otud6b, Otx2, Ovch2, Oxsr1, Oxt, Oxtr, P2rx3, P2ry1, P2ry14, P4ha1, Pa2g4, Pabir2, Pabpc1, Pabpc1l, Pabpc4l, Pabpn1, Pacs2, Pacsin1, Padi1, Pafah1b2, Pafah2, Pak3, Pakap, Pald1, Palld, Palmd, Pals1, Pam, Pank1, Pank2, Pank3, Papolg, Paqr9, Pard3, Parn, Pars2, Parva, Patl1, Patz1, Pawr, Pax3, Pax8, Paxip1, Pbk, Pbx2, Pbx3, Pcbp2, Pcca, Pcdh11x, Pcdh20, Pcdha4, Pcdha8, Pcdha9, Pcdhb10, Pcdhb12, Pcdhb14, Pcdhb16, Pcdhb17, Pcdhb18, Pcdhb21, Pcdhb22, Pcdhb3, Pcdhb4, Pcdhb6, Pcdhb7, Pcdhga9, Pcgf1, Pcgf5, Pcgf6, Pcid2, Pcm1, Pcmtd2, Pcsk1, Pcsk5, Pcsk7, Pcyox1, Pdcd1, Pdcd6ip, Pdcl, Pdcl3, Gatd1, Pde10a, Pde12, Pde1c, Pde3b, Pde4c, Pde4d, Pde8a, Pde9a, Pdgfd, Pdha1, Pdhb, Pdia4, Pdia5, Pdk1, Pdk2, Pdk3, Pds5b, Pdxdc1, Pdxk, Pdzd2, Pdzd8, Pebp1, Peg12, Peg3, Pemt, Pex26, Pex3, Pfas, Pfdn4, Pfkfb2, Pfkfb4, Pgap1, Pgk1, Pgls, Pgm1, Pgm2l1, Pgpep1, Pgr15l (PMID 25629700)
- Pgrmc2, Phactr3, Phc3, Phf12, Phf2, Phf20l1, Phip, Phkg1, Phlpp1, Pi4k2a, Pi4kb, Pias1, Pias4, Pid1, Pigp, Pigw, Pik3r1, Pilra, Pim3, Pinx1, Pip5k1a, Pitpnb, Pitx1, Pitx2, Pitx3, Pja2, Pkd2, Pkia, Pkn2, Pknox1, Pkp4, Pla1a, Pla2g12a, Plagl1, Plcb4, Plcd4, Plekha8, Plekhb2, Plekhf2, Plekhg4, Plekhj1, Plekhm3, Pllp, Plpp6, Plppr4, Plscr1, Plxna1, Plxna2, Plxnb1, Pmaip1, Pmfbp1, Pmm2, Pnma2, Pnma3, Pnma5, Pnp, Pofut1, Pofut4, Pola1, Polb, Pold4, Pole3, Pole4, Polg, Polr1e, Polr2d, Polr2e, Polr2h, Polr3a, Polr3b, Polr3d, Polr3g, Polr3h, Pom121l2, Pomgnt1, Pomt1, Pomt2, Postn, Pou3f2, Pou5f2, Plpp3, Ppara, Ppargc1a, Ppat, Ppfia1, Ppfia4, Pphln1, Ppid, Ppm1k, Ppp1r1a, Ppp1r35, Ppp1r37, Ppp1r8, Ppp2r2b, Ppp2r2c, Ppp6r1, Ppp6r2, Npy4r, Pramex1, Pramel12, Pramel3a, Rbl1, Prcp, Prdm4, Prdx6-ps2, Prelid2, Prkaa2, Prkacb, Prkar2b, Prkca, Prkcd, Prkcq, Prkdc, Prl3b1, Prlr, Prm1, Proca1, Prokr1, Prpf4b, Prps1, Prr9, Prrg1, Prrg3, Prrg4, Prrt3, Prss48, Psd3, Psmd12, Psmd9, Psme2, Pspc1, Psph, Ptar1, Ptch1, Ptch2, Ptchd1, Ptdss1, Ptgr2, Pthlh, Ptk7, Ptma, Ptn, Ptpa, Ptpdc1, Ptpn1, Ptpn13, Ptpn14, Ptpn5, Ptpn9, Ptprb (PMID 25629700)
- Ptpre, Ptprg, Ptprj, Ptprq, Ptrh1, Pts, Pus1, Pvr, Nectin1, Nectin3, Pxmp2, Pxt1, Pycr3, Qki, Qrich1, Qrsl1, Qtrt2, Rab10, Rab21, Rab27b, Rab2a, Rab32, Rab36, Rab39b, Rab3c, Rab3gap1, Rab5a, Rab29, Rab8b, Rabep1, Rabgap1l, Rabggtb, Rabif, Rabl3, Racgap1, Rad1, Rad23b, Rad50, Rad51, Rad54l2, Rai14, Ralgds, Ramp1, Ran, Ranbp3l, Ranbp9, Rangrf, Rap2b, Rapgef6, Raph1, Rapsn, Rara, Rarres1, Rasa1, Rasa2, Rasgrf2, Rasgrp1, Rasl11b, Rassf3, Rassf4, Raver2, Rbak, Rbbp4, Rbbp6, Rbm12b1, Rbm22, Rbm24, Rbm33, Rbm39, Rbm4b, Rbms1, Rbms3, Rbmxl1, Rcan1, Rcan3, Rcbtb2, Rcl1, Rcor1, Rcor3, Rdh7, Rdx, Reck, Reep1, Rell2, Rem2, Ren2, Rev1, Rev3l, Rexo1, Rfx4, Rfxap, Rgl1, Rgmb, Rgr, Rgs12, Rgs16, Rgs19, Rgs5, Rhbdl1, Rheb, Rhobtb1, Rhobtb3, Rhox10, Rhpn2, Ric3, Rictor, Rida, Rilpl1, Rilpl2, Rimbp3, Rimklb, Rims1, Ring1, Riok1, Riok2, Rmdn3, Rn18s, Rnaseh1, Rnaseh2a, Rnasel, Rnd2, Rnd3, Rnf112, Rnf122, Rnf141, Rnf145, Rnf166, Rnf181, Rnf182, Rnf185, Rnf19a, Rnf213, Rnf217, Rnf220, Rnf4, Rnf7, Rnmt, Rnpc3, Rnps1, Rock2, Rpa1, Rpa2, Rpe, Rpgrip1l, Rph3a, Rpia, Rpl10, Rpl11, Rpl13, Rpl17 (PMID 25629700)
- Rpl18a, Rpl29, Rpl30, Rpl31, Rpl34-ps1, Rpl35a, Rpl36a, Rpl39, Rpl4, Rpl5, Rpl7a, Rplp0, Rps19, Rps2, Rps21, Rps23, Rps3, Rps3a1, Rps6ka5, Rps7, Rragc, Rras2, Rreb1, Rrm2b, Rrp1b, Rrp36, Rrp7a, Rrs1, Rsf1, Rsrc1, Rtn4r, Rtp2, Rundc1, Rwdd2a, Rwdd2b, Rwdd4a, Ryk, Ryr2, S1pr4, Sacm1l, Sacs, Sall2, Sall3, Samd12, Samd4, Samd5, Samm50, Sap18, Sap30, Sar1a, Sars2, Sass6, Sat1, Satb2, Sav1, Sbno1, Scaf1, Scai, Scamp2, Scamp5, Scarb2, Scd1, Scd2, Scml4, Scn3a, Scn5a, Scube1, Scube2, Sdad1, Sdc2, Sdcbp, Sdf2l1, Sdhaf3, Sdk2, Sdr39u1, Sebox, Sec11c, Sec16a, Sec22c, Sec23a, Sec23ip, Sec24a, Sec24b, Sec24d, Sec31a, Secisbp2, Secisbp2l, Sema3e, Sema4f, Sema5b, Senp6, Sephs1, Serbp1, Sergef, Serpina3h, Serpinb1a, Serpinb1b, Serping1, Sertad2, Sestd1, Setd1b, Setd3, Sez6l, Sf3b1, Sf3b4, Sfi1, Sfmbt1, Sfmbt2, Sfrp2, Sfrp5, Sfswap, Sft2d1, Sft2d2, Sftpb, Sfxn2, Sgtb, Sh2b3, Sh3bgrl, Sh3d19, Sh3gl1, Sh3glb1, Sh3kbp1, Sh3pxd2b, Sh3rf1, She, Shisa3, Shoc2, Siah1a, Sidt1, Siglech, Sim1, Sin3b, Six2, Six3os1, Six6, Skap2, Slain1, Slc10a3, Slc10a4, Slc12a6, Slc15a2, Slc16a1, Slc16a13, Slc16a9, Slc17a6, Slc17a8, Slc19a1, Slc19a2, Slc1a2, Slc1a5 (PMID 25629700)
- Slc1a7, Slc20a2, Slc22a21, Slc22a22, Slc22a28, Slc22a4, Slc22a5, Slc23a2, Slc24a1, Slc24a3, Slc25a13, Slc25a25, Slc25a3, Slc25a32, Slc25a36, Slc25a44, Slc25a46, Slc27a1, Slc29a2, Slc30a10, Slc30a6, Slc35a2, Slc35a4, Slc35b3, Slc35d3, Slc35e3, Slc36a1, Slc36a4, Slc38a10, Slc38a8, Slc39a14, Slc43a2, Slc43a3, Slc44a1, Slc44a5, Slc45a1, Slc45a4, Slc4a1, Slc4a1ap, Slc4a4, Slc4a9, Slc50a1, Slc51b, Slc5a3, Slc5a4b, Slc6a1, Slc6a15, Slc6a2, Slc6a20a, Slc7a15, Slc7a5, Slc8a1, Slco1a5, Slco4c1, Slf2, Slitrk1, Slitrk4, Slx1b, Smad1, Smad4, Smad7, Smarca5-ps, Smc2, Smc5, Ppp4r3a, Ppp4r3b, Smoc1, Smok3b, Smpd4, Sms, Smug1, Smurf1, Smurf2, Smyd3, Smyd4, Snapc1, Snapin, Snca, Snd1, Snhg1, Snhg11, Snhg14, Snhg5, Snhg6, Snora47, Snrk, Snrnp200, Snrnp40, Snrnp70, Snrpc, Snrpd1, Sntb2, Sntg1, Snx14, Snx15, Snx24, Snx29, Snx4, Snx9, Socs1, Socs2, Socs5, Sorcs1, Sorcs2, Sorl1, Sos1, Sowaha, Sowahc, Sox17, Sox18, Sox2, Sox2ot, Sox7, Sox8, Sp1, Sp140, Sp2, Sp3, Spag6, Sparc, Spata13, Spata17, Spata2, Spatc1, Spats2, Spcs2, Spcs3, Speer4d, Spef2, Sphkap, Spin1, Spint2, Spire2, Spock1, Spock3, Spon1, Spred1, Spred2, Spry4, Spsb3, Sptbn1, Sptlc1, Spty2d1, Srgn, Srl, Srp54a, Srp54c, Srpk1, Srpra, Srrm2 (PMID 25629700)
- Srsf6, Srsf7, Srsf9, Ssr1, Ssrp1, Sst, Sstr4, Ssxb8, St6gal1, St6galnac5, St8sia6, Stac, Stag1, Stam, Stam2, Stard3nl, Stat5b, Stau1, Steap2, Stil, Stk10, Stk11, Stk16, Stk25, Stk32a, Stk32b, Stk4, Stmn1, Stra6, Strap, Strbp, Strn3, Stx16, Stx17, Stx3, Stx6, Stx8, Stxbp5, Styx, Sumf2, Sun5, Supt20, Supt3, Supv3l1, Surf6, Susd4, Suv39h1, Suz12, Svil, Syn2, Syne2, Synm, Synpr, Synrg, Sypl1, Syt1, Syt10, Syt2, Syt4, Syt6, Sytl2, Tac2, Tacr1, Tacr3, Tada2b, Taf1, Taf1c, Taf7, Tagap1, Tagln, Taok2, Tapt1, Tardbp, Tas2r109, Tas2r113, Tasor, Tasp1, Tat, Tatdn2, Tbata, Tbc1d14, Tbc1d15, Tbc1d20, Tbc1d24, Tbc1d31, Tbc1d4, Tbc1d8b, Tbc1d9, Tbca, Tbl1xr1, Tbl2, Tbl3, Tbx6, Tceal1, Tcf20, Tcf3, Tcf4, Tcf7l1, Tcp10c, Drc5, Tctn3, Tdg, Tdp2, Tdrd1, Tdrkh, Tecpr2, Terf2ip, Tet1, Tet2, Tet3, Tex2, Tfam, Tfdp1, Tfdp2, Tgfb1i1, Tgfbr2, Tgfbrap1, Tgif1, Thap6, Thbs1, Thnsl2, Thoc2, Thop1, Thsd7a, Thsd7b, Tia1, Tiam1, Tifa, Timp2, Tinf2, Tiparp, Tjap1, Tk2, Tktl2, Tlcd4, Tle1, Tlk2, Tlr7, Tm4sf1, Tm6sf2, Tm9sf4, Tmbim4, Tmbim6, Tmc6, Tmc7, Tmcc3, Tango6, Tmed2, Tmed4, Tmed5 (PMID 25629700)
- Tmed8, Tmeff2, Tmem106c, Tmem108, Tmem116, Tmem123, Tmem129, Tmem132b, Tmem14a, Tmem150b, Tmem161a, Tmem161b, Tmem167, Tmem174, Tmem176a, Tmem176b, Tmem181b-ps, Tmem185b, Vma12, Pacc1, Tmem209, Tmem212, Tmem216, Tmem26, Cdc50b, Tmem54, Tmem60, Tmem67, Tmem80, Tmem87a, Tmem88, Tmem98, Tmf1, Tmod3, Tmsb15b1, Tmsb4x, Tmt1a2, Tmtc1, Tmtc3, Tmx3, Tnfaip6, Tnfaip8, Tnfrsf10b, Tnfrsf12a, Tnfrsf1a, Tnfrsf21, Tnfsf11, Tnks, Tnpo1, Tnpo2, Tnr, Tnrc18, Tnrc6b, Tns3, Tob1, Toe1, Tom1, Tomm70a, Topbp1, Tor1aip1, Tor1aip2, Tor1b, Tox2, Tpbg, Tpk1, Tpm3, Tppp, Tpr, Tprkb, Tprn, Tpst1, Tpx2, Tra2b, Trabd, Trak2, Tram1, Trank1, Trap1, Trappc2, Trappc3, Trgv2, Trhde, Trhr, Trib1, Trib2, Tril, Trim13, Trim35, Trim36, Trim42, Trim67, Trim7, Trio, Trip11, Trip4, Trmt10c, Trmt11, Trmt13, Trmt6, Trnau1ap, Trnt1, Ro60, Trp53, Trp53bp1, Trp53inp1, Trp73, Trpc4, Trpc7, Trpm1, Trps1, Tsc22d2, Tsc22d4, Tsg101, Tsix, Tsku, Tsn, Tspan13, Tspan3, Tspyl5, Tsr1, Ttc14, Ttc27, Ttc39c, Ttc5, Ttc9c, Ttf2, Ttll1, Ttll11, Ttll13, Ttyh3, Tuba3a, Tuba3b, Tuba4a, Tuba-rs1, Tubb1, Tubb2b, Tubb3, Tubgcp2, Tubgcp3, Tuft1, Tulp2, Tulp3, Tut4, Txlng, Txn1, Txndc12, Txndc16, Txndc5, Txnl1, U2af1 (PMID 25629700)
- Uba6, Ubac2, Ube2a, Ube2c, Ube2g1, Ube2h, Ube2j1, Ube2l6, Ube2q2, Ube2s, Ube2w, Ube2z, Ube3c, Ubfd1, Ubp1, Ubqln2, Ubr2, Ubtf, Ubxn2a, Ubxn4, Uchl3, Ucp2, Ucp3, Ugdh, Uggt1, Uggt2, Ugt2a1, Umps, Unc13c, Unc13d, Unc5b, Unc5c, Uncx, Unkl, Upf2, Uqcrb, Uqcrfs1, Uqcrh, Uqcrq, Uri1, Ush2a, Uso1, Usp14, Usp15, Usp25, Usp3, Usp31, Usp36, Usp38, Usp44, Usp45, Usp46, Usp48, Usp6nl, Usp9x, Ust, Utf1, Utp14a, Utp6, Utrn, Vamp7, Vamp8, Vapa, Vash1, Vax2, Vbp1, Vcl, Vcp, Vezt, Vgll1, Vit, Vmac, Vmn1r104, Vmn1r14, Vmn1r167, Vmn1r168, Vmn1r189, Vmn1r192, Vmn1r217, Vmn1r228, Vmn1r48, Vmn1r52, Vmn1r65, Vmn1r67, Vmn1r70, Vmn1r87, Vmn2r111, Vmn2r65, Vmn2r76, Vpreb1b, Vps25, Vps35, Vps4a, Vps4b, Vps50, Vps54, Vsig10, Vsig10l, Vstm2b, Vta1, Vwa5a, Wac, Wapl, Wars2, Washc2, Wasl, Wbp4, Galnt17, Wdhd1, Wdr18, Wdr19, Wdr20, Wdr24, Wdr26, Wdr31, Wdr33, Wdr36, Wdr37, Wdr41, Wdr43, Wdr44, Wdr62, Wdr70, Wdr74, Wdtc1, Wee1, Wfdc13, Wif1, Wipf1, Wipi1, Wipi2, Ccn5, Wls, Wnt16, Wrnip1, Wsb1, Wscd2, Wtap, Wwox, Wwtr1, Xist, Xk, Xkr6, Xkr7, Xkr8, Xpc, Xpnpep3, Xpr1, Xrcc4, Yipf5 (PMID 25629700)
- Yipf6, Ylpm1, Yme1l1, Yod1, Ypel1, Ythdc2, Ythdf3, Ywhag, Yy1, Zbbx, Zbtb10, Zbtb11, Zbtb2, Zbtb33, Zbtb37, Zbtb38, Zbtb39, Zbtb43, Zbtb45, Zbtb48, Zbtb7b, Zbtb7c, Zbtb8a, Zbtb9, Zc3h10, Zc3h12c, Zc3h13, Zc3h15, Zc3hav1, Zcchc10, Zdbf2, Zdhhc14, Zdhhc17, Zdhhc2, Zdhhc3, Zdhhc6, Zdhhc7, Zdhhc8, Zeb2, Zfand1, Zfand6, Zfc3h1, Zfhx4, Zfp101, Zfp106, Zfp110, Zfp120, Zfp14, Zfp148, Zfp207, Zfp217, Zfp236, Zfp239, Zfp251, Zfp26, Zfp266, Zfp273, Zfp275, Zfp280b, Zfp3, Zfp318, Zfp319, Zfp326, Noazfp, Zfp346, Zfp367, Zfp369, Zfp36l3, Zfp37, Zfp386, Zfp395, Zfp397, Zfp407, Zfp410, Zfp423, Zfp426, Zfp445, Zfp507, Zfp512, Zfp518b, Zfp521, Zfp523, Zfp53, Zfp532, Zfp541, Zfp568, Zfp592, Zfp597, Zfp608, Zfp609, Zfp619, Zfp641, Zfp644, Zfp648, Zfp652, Zfp658, Zfp68, Zfp688, Zfp692, Zfp697, Zfp706, Zfp712, Zfp719, Zfp746, Zfp758, Zfp763, Zfp781b, Zfp784, Zfp788, Zfp790, Zfp799, Zfp804a, Zfp809, Zfp81, Zfp810, Zfp811, Zfp830, Zfp846, Zfp87, Zfp874b, Zfp93, Zfp940, Zfp946, Zfp959, Zfpm2, Zfr, Zfx, Zfyve1, Zfyve16, Zfyve21, Zfyve26, Zfyve27, Zfyve9, Zgpat, Zhx1, Zic3, Zic5, Zik1, Zkscan2, Zmat5, Zmiz1, Zmym2, Zmym4, Zmynd11, Zng1, Znhit6, Znrf2, Zranb3, Zrsr2, Zscan29 (PMID 25629700)
- Zswim1, Zswim6, Zzef1 (PMID 25629700)
- Avp, Chrm4, Chrna3, Cpn2, Cyp2d22, Gja8, Gjb5, Htr3a, Htr4, Kcnh6, Nr4a3, Nrg4, Ntf5, P2rx7, S100b, Shh, Slc18a2, Slc6a4, Srf, Tuba1b, Vgll2, Zfp353-ps (PMID 25006883)
- Cdh1, Mutyh, Timp3 (PMID 39617304)
- Kl (PMID 38272249)
- Vegfa (PMID 14633603)

Folic Acid results in increased expression of mRNA:
- Aarsd1, Abcb8, Abcc12, Abhd15, Acaa1b, Acot13, Acot3, Acot7, Acsm3, Actr10, Adam24, Adam3, Adam30, Adam6b, Adck5, Adcy3, Adra1b, Adrb3, Aebp1, Aen, Aff3, Agap2, Agbl3, Ahnak, Akap4, Akr1c20, Akr1c21, Aldh7a1, Aldoart2, Ammecr1l, Angptl1, Angptl2, Angptl7, Ankrd13d, Ankrd24, Ano8, Ap3b2, Apc2, Apod, Apol10b, Aqp12, Arhgap32, Arhgdia, Arhgef4, Arl6ip4, Arl6ip6, Asb9, Ascc2, Asic3, Atf5, Atox1, Atp6v1c2, Atxn10, Avpr2, AY512949, B3gnt3, Bag6, Bcl2a1c, Bcl2l1, Bcl2l14, Best1, Bfsp1, Bhlhe41, Bok, Brd2, Brd3, C1qtnf3, C1ra, Capstert, C3ar1, C7, C85181, Cacng7, Cadm4, Calca, Camk1d, Camkv, Capn15, Cat, Cav1, Itprid1, Ccdc158, Ccdc162, Ccdc18, Ccdc54, Ccdc69, Ccdc82, Ccl19, Ccl5, Ccl7, Ccnb1, Cct7, Cd226, Cd247, Cd300lf, Cd37, Cdc34, Cdh19, Cdh2, Ceacam14, Ceacam2, Celf3, Cep55, Cers4, Chl1, Chodl, Chrm4, Chst13, Chst4, Ciita, Cilp, Ckmt1, Clasrp, Cldn2, Cldn22, Clec18a, Clec4b2, Clic1, Clta, Cnksr1, Cnnm3, Col6a5, Col9a1, Cpb2, Cplx3, Cpne1, Cpne7, Cpped1, Cpt1b, Ctsa, Ctsm, Ctu2, Ctxn3, Cyp2c55, Cyth2, D17H6S53E, D3Ertd711e, D6Ertd527e, D7Ertd183e, Dact2, Dapk2, Dapp1, Dbndd1, Dbndd2, Dcaf12l2, Dclk2, Dctn5, Ddx3y, Ddx59, Defb11 (PMID 25629700)
- Defb14, Defb26, Defb30, Defb33, Defb48, Defb6, Defb9, Dennd3, Dennd5b, Dep1, Deptor, Gsdme, Disp2, Dlgap3, Dll4, Dlx6os1, Dmgdh, Dmwd, Dnajb8, Dnm1, Doc2g, Dohh, Dok5, Dpyd, Dpysl4, Dscaml1, Dsg1c, Dsg3, Dusp7, Dync1i1, Dynlt5, E2f7, E4f1, Ebna1bp2, Ebp, Echdc1, Egln2, Eif2s3y, Elf4, Endod1, Eno2, Enpp1, Epgn, Epha8, Ephb3, Ergic3, Erv3, Etfb, Evc2, Exoc1, Eya1, F5, F7, Fads2, Fam107a, Pheta1, Fam151a, Fam3d, Sack1e, Fap, Fastk, Fbxo24, Fbxo36, Fbxw13, Fcgr1, Fcrlb, Fetub, Fezf2, Fgf2, Fgf8, Fhip2b, Fkbp8, Flg, Flot2, Flt3l, Fmn1, Fmn2, Fmo4, Fndc8, Foxl2, G6pc1, Gabrp, Galns, Garin3, Gata5, Gbp6, Gc, Gckr, Gcm2, Gdf11, Gimap4, Gja3, Gja5, Gkn2, Gltp, Gna12, Gnat2, Gnl2, Gp6, Gpat4, Gpld1, Gpr162, Gpr52, Gprc5c, Gprin1, Grin1, Grip2, Gzmd, Gzme, H2az2, H2bc18, H2-Ea, H2-Eb2, H2-M10.3, H2-M11, H3c1, Hdac6, Hdhd2, Hemgn, H2bc23, H2bc27, Hivep3, Hmox1, Hnf1a, Hook2, Hoxaas2, Hoxc11, Hps5, Hsf4, Htra2, Ier2, Ighg, Ighv14-2, Igh-VJ558, Igk, Il1b, Il1rl2, Il4, Irak2, Irf3, Irf7, Irs3, Itga1, Itga2b, Ivl, Junb, Jund, Kcne2, Kctd11, Kctd2 (PMID 25629700)
- Kif12, Kif5a, Kifc2, Klf13, Klhdc3, Klhdc7a, Klra5, Kmt2d, Kng2, Krt18, Krt20, Krt222, Krt40, Krtap11-1, Krtdap, Lair1, Larp1, Ldlrad3, Lemd2, Lgals4, Lhx6, Lias, Limd2, Lime1, Lipc, Lonp1, Lrp4, Lrsam1, Lyl1, Macroh2a2, Mafa, Magea1, Magea10, Map1b, Map2k5, Map6d1, Masp2, Matk, Mbd3, Mcam, Mcrs1, Mdfi, Med1, Mepce, Mettl3, Mex3b, Mgll, Mirg, Mrtfb, Mms22l, Mpdu1, Mpg, Mpo, Mpzl3, Mrgprb3, Mrgprx2, Mrpl4, Mrpl41, Mrps25, Mrps26, Mrps33, Ms4a15, Ms4a4d, Ms4a5, Msh2, Msmp, Mtf2, Mthfsd, Mtnr1b, Muc20, Mx2, Mybpc3, Myh14, Myo5a, Nacc1, Naip7, Nanog, Nanos3, Ncdn, Ncoa3, mt-Nd6, Ndufa9, Ndufs7, Nedd8, Neu1, Neurl4, Nfatc2, Nfya, Nol10, Nop56, Noto, Nrp2, Nrxn2, Nt5c, Nxnl1, Nxph1, Nxph3, Oas1h, Oca2, Ogfod1, Oprl1, Or10ag2, Or10c1, Or10g3b, Or12k5, Or12k8, Or13a21, Or13n4, Or2ak7, Or2d3b, Or2g1, Or2t6, Or3a1b, Or3a1d, Or4e5, Or4f47, Or4f7, Or4k50, Or4n5, Or51a5, Or51t4, Or52d13, Or52e2, Or52h2, Or52z13, Or5ac25, Or5d46, Or5e1, Or5k1b, Or5m11b, Or5m9b, Or5p80, Or5w8, Or6c211, Or6c74, Or6c75, Or8b1d, Or8c16, Or8g29, Or8g55, Or9g4, Or9m1b, Or9q2, Orly, Oxct2b, Pak4, Palm, Tent4b, Papln, Pax2 (PMID 25629700)
- Pax5, Pcbp3, Pcbp4, Pcdhgc5, Pdcd1lg2, Pde4b, Pde4dip, Pde6c, Pde6h, Pde8b, Pdik1l, Pdzd4, Pdzrn3, Pecr, Pgbd1, Pgs1, Phb2, Phc2, Phf8, Phospho1, Pign, Pigq, Pisd-ps1, Pitpnc1, Pkd2l2, Pkp3, Pla2g2e, Pla2r1, Plaat5, Plac8, Plbd1, Pld2, Pld3, Plekhg3, Podxl, Polr2c, Polr2k, Pop5, Pou4f3, Ppib, Ppp1r9b, Ppp2r3d, Prdm10, Prdm11, Prdm9, Prelid1, Prex2, Prg4, Prm3, Prmt7, Prol1, Proz, Prr15l, Prr5l, Prrt1, Prss36, Prss40, Prss56, Psd2, Psma1, Psmd1, Psme1, Ptafr, Ptcra, Ptger1, Ptprm, Ptpru, Pxmp4, Rab11b, Rabgap1, Rac1, Rarb, Rbm38, Rbm42, Rbm47, Rbm5, Rbpj, Rbpjl, Rcan2, Rcbtb1, Rcor2, Reep6, Retn, Rfesd, Rfng, Rfpl4, Rhbdd1, Rhbdd3, Rhox3a, Rhox3h, Rhox5, Rimbp2, Ripk2, Ripk4, Rmrp, Rnf151, Robo1, Rorc, Rpgrip1, Rsph3b, Rsph4a, Rundc3a, Rusc1, Rxfp3, S100a3, S100z, Saa3, Samd11, Sars1, Scaf8, Scarf1, Scfd1, Sdr42e1, Sec61a1, Sec62, Selenom, Sema3b, Sema6c, Serf2, Serpina3m, Set, Setd5, Sez6l2, Sfxn5, Sgca, Sgsh, Sgsm3, Sh3bgrl3, Sh3bp5l, Sh3glb2, Skic3, Skint3, Skint4, Slc14a2, Slc15a5, Slc16a5, Slc1a6, Slc20a1, Slc22a19, Slc25a31, Slc25a37, Slc35e1, Slc35e2, Slc39a7, Slc3a1, Slc3a2, Slc43a1, Slc4a3, Slc4a5, Slc4a7 (PMID 25629700)
- Slc6a18, Slc6a19, Slc8a3, Smo, Smpx, Snap47, Snf8, Snrnp27, Snrpd2, Snrpn, Sobp, Socs7, Sowahb, Sox5, Spaca7, Spag16, Spata2l, Speer5-ps1, Spn, Spo11, Sprr4, Spsb4, Sqstm1, Srcin1, Srek1, Srgap3, Srms, Srrm3, Ssty1, St6galnac2, St6galnac6, Stambpl1, Stat3, Stfa2, Strip1, Strm, Sult1d1, Suv39h2, Svop, Syde2, Syn1, Syn3, Syp, Syt11, Tacr2, Tank, Tbc1d1, Tbc1d2, Tbc1d21, Tbkbp1, Tbx22, Tc2n, Tcp11, Tecr, Tef, Terc, Terf2, Tert, Tesk1, Tgfb3, Tgm4, Tgtp1, Thy1, Timm8a2, Tln2, Tlx1, Tmem139, Tmem156, Tmem215, Tmem38b, Tmem63b, Tmsb15a, Tmx2, Tnfrsf13b, Tnpo3, Traf4, Trappc6a, Trdn, Trim25, Trim43b, Trim43c, Trim56, Tsen34, Ttbk1, Ttr, Txndc2, Txndc8, Ube2i, Ube2t, Ube4b, Ufc1, Ulk3, Unc45a, Ung, Urm1, Usp18, Usp19, Utp14b, Vgll3, Vipr2, Vmn1r157, Vmn1r197, Vmn1r202, Vmn1r208, Vmn1r234, Vmn1r29, Vmn1r34, Vmn1r4, Vmn2r10, Vmn2r16, Vmn2r35, Vmn2r37, Vmn2r80, Vmn2r98, Vps16, Vwa3b, Wbscr25, Wdr6, Wfdc6a, Wfdc6b, Get1, Ypel3, Zbtb49, Zc3h18, Zcwpw2, Zdhhc18, Zdhhc22, Zfp109, Zfp27, Zfp352, Zfp457, Zfp579, Zfp59, Zfp599, Zfp691, Zfp768, Zfp771, Zfp786, Zfp872, Zfp939, Zfp94, Zfp951, Znhit1, Zpbp, Zscan10 (PMID 25629700)
- Cacna1a, Cacna1b, Chrm5, Cnr1, Dbh, Frs3, Gabra2, Gabra6, Gja6, Gjc3, Gsk3b, Htr2c, Kcna5, Kcnj3, Kcnj4, Kif17, Lpar1, Nfix, Nfkb1, Nkx6-3, Nos1, Nrp1, P3h2, Pax6, Ptgs2, Scn3a, Slc17a7, Slc17a8, Srr, Sstr1, Sstr2, Tacr3, Tdo2, Tph1, Tph2, Trpa1, Xist (PMID 25006883)
- Ahcy, Bdnf, Bhmt, Dnmt1, Dnmt3a, Gnmt, Ntrk2, Pcna (PMID 30920123)
- Cd68, Col1a1, Col1a2, Col3a1, Cxcl1, Il6, Vim (PMID 34619300)
- Ddx3x, Dio3, Dnmt3b, Fmr1, H19, Prkn (PMID 26547318)
- Acta2, Bax, Mmp2, Ogg1, Vhl (PMID 39617304)
- Adgre1, Ccl2, Col4a1, Fn1, Tgfb1 (PMID 29380373)
- Fos, Hras, Kras, Myc (PMID 2566606)
- Fgf23, Tnf, Vdr (PMID 30405444)
- Havcr1, Lcn2 (PMID 38272249)
- Hgf, Met (PMID 11139396)
- Socs1, Socs3 (PMID 27738387)
- Tnfrsf12a, Tnfsf12 (PMID 17003819)
- Agtr2 (PMID 12969123)
- Cbs (PMID 22959928)
- Clu (PMID 1482756)
- Diablo (PMID 12969128)
- Mmp7 (PMID 15149334)

Folic Acid results in increased expression of protein:
- C3, Fga, Fgb, Fgg, Hp, Itih4, Klhl11, Mt1, Mt2, Mup1, Mup2, Mup3, Orm1, Pf4, Saa2, Serpina3m, Serpina3n, Spp1 (PMID 38272249)
- Ahcy, Bdnf, Bhmt, Dcx, Dnmt1, Dnmt3a, Gnmt, Ntrk2 (PMID 30920123)
- Bax, Casp3, Il18, Il1b, Rela (PMID 31593741)
- Havcr1, Lcn2, Pcna, Vim (PMID 23255615)
- Acta2, Col1a2, Tgfb1 (PMID 24275386)
- Hif1a, Hmox1, Mpo (PMID 35191561)
- Cd68, Col1a1 (PMID 34619300)
- Hdac1, Mbd4 (PMID 39617304)
- Il6, Nos2 (PMID 33404076)
